A KEGG ortholog group

Name of this ortholog: hypoxia-inducible factor 1-alpha inhibitor (HIF hydroxylase)
KEGG ortholog K18055
Symbol: HIF1AN
EC: 1.14.11.30

## Genes in model organisms
- Homo sapiens (human): HIF1AN
- Rattus norvegicus (rat): Hif1an
